Pathway: menaquinone biosynthesis
Organism: Francisella tularensis subsp. holarctica (strain FTNF002-00 / FTA)

Class: Quinol/quinone metabolism

Sub-pathway: menaquinol from 1,4-dihydroxy-2-naphthoate
Step 2 of 2: Ubiquinone/menaquinone biosynthesis C-methyltransferase UbiE, gene ubiE (FTA_0427), UniProt A7NAA1, EC 2.1.1.163, 2.1.1.201
  a 2-demethylmenaquinol + S-adenosyl-L-methionine = a menaquinol + S-adenosyl-L-homocysteine + H(+) [RHEA:42640]
  a 2-methoxy-6-(all-trans-polyprenyl)benzene-1,4-diol + S-adenosyl-L-methionine = a 5-methoxy-2-methyl-3-(all-trans-polyprenyl)benzene-1,4-diol + S-adenosyl-L-homocysteine + H(+) [RHEA:28286]
  Function: Methyltransferase required for the conversion of demethylmenaquinol (DMKH2) to menaquinol (MKH2) and the conversion of 2-polyprenyl-6-methoxy-1,4-benzoquinol (DDMQH2) to 2-polyprenyl-3-methyl-6-methoxy-1,4-benzoquinol (DMQH2).
  Evidence for the pathway: by sequence model
